Glycan: (Gal)2 (GlcNAc)1 (LFuc)2
KEGG glycan G03206

Properties:
  Mass: 837.8
  Composition: (Gal)2 (GlcNAc)1 (LFuc)2

Classification:
  Glycan epitopes [br08111.html]

Cross-references:
  CCSD
  GlyTouCan: G17188TM
  JCGGDB: JCGG-STR010032
